adamts
Organism: Homo sapiens
Source: HGNC, functional category of intercellular communication
Parent category: secreted peptidase

Members (19):
- ADAMTS1, ADAMTS10, ADAMTS12, ADAMTS13, ADAMTS14, ADAMTS15, ADAMTS16, ADAMTS17, ADAMTS18, ADAMTS19, ADAMTS2, ADAMTS20, ADAMTS3, ADAMTS4, ADAMTS5, ADAMTS6, ADAMTS7, ADAMTS8, ADAMTS9